Organism: Homo sapiens

Regulation collected from pathway and interaction resources:
- AR (Androgen receptor) regulates transcription of [this gene product] [HTRIdb, JASPAR, ReMap, DoRothEA confidence C; PMID 20610535]
- FOXP3 (Forkhead box protein P3) regulates transcription of [this gene product] [HTRIdb; PMID 20554955]

Intercellular roles and location: intracellular

Target: GTDC1
Identifier: Q4AE62
Protein name: tRNA-queuosine alpha-mannosyltransferase